Reaction: H+ + NADPH + 4-Benzoyloxyphenylglyoxal <-> NADP+ + 4-Benzoyloxybenzoyl methanol (SABIO-RK)
MetaNetX Reaction: MNXR130066

Homo sapiens: aldehyde reductase (EC 1.1.1.21).
  - H+ + 4-Benzoyloxyphenylglyoxal + NADPH => 4-Benzoyloxybenzoyl methanol + NADP+; rate law Sequential ordered Bi Bi; recombinant; pH 7, 25 °C; Km(4-Benzoyloxyphenylglyoxal) 2e-06 M, concentration(NADPH) 0.0001 M, kcat/Km(4-Benzoyloxyphenylglyoxal) 7.667e+05 M^-1 s^-1, kcat 1.533 s^-1